IL1RAPL2 (Homo sapiens): relations recorded in Comparative Toxicogenomics Database
Gene-to-gene relations here were derived automatically, often by joining two papers through a shared chemical. They need not mean that one gene acts on the other.

IL1RAPL2 is affected by CGP 52608 [PMID 28238834]; FR900359 [PMID 37730182]; Selenium [PMID 21481475]; Zinc deficiency [PMID 16979875]; aflatoxin B1 [PMID 27153756]; amphotericin B [PMID 28534445]; aripiprazole [PMID 31476115]; benzo[a]pyrene [PMID 27901495]; cadmium atom [PMID 21481475]; hydralazine [PMID 17183730]; lead(0) [PMID 19921347]; ozone [PMID 31476115]; phorbol 13-acetate 12-myristate [PMID 16979875]; sodium arsenite [PMID 34032870]; valproic acid [PMID 17183730, 29154799].
IL1RAPL2 is in a complex with RORA.